Neuropeptide Y (NPY) and Neuropeptide Y receptor type 1 (NPY1R) are involved in regulation of eating behavior (Human)
Organism: Homo sapiens
Type: Gene Ontology causal activity model

Activities in causal order:
1. neuropeptide activity, enabled by NPY [PMID 1321422, PMID 7592910]
   input: NPY1R [PMID 1321422]
   occurs in: extracellular region [PMID 7593641]
   part of: G protein-coupled receptor signaling pathway (part of positive regulation of eating behavior) [PMID 1321422]
   directly positively regulates (+) step 2 (NPY1R neuropeptide receptor activity) [PMID 1321422]

2. neuropeptide receptor activity, enabled by NPY1R [PMID 1321422]
   input: GNAI1 [PMID 35165283, PMID 35507650]
   occurs in: plasma membrane [PMID 35165283, PMID 35507650]
   part of: adenylate cyclase-inhibiting G protein-coupled receptor signaling pathway (part of positive regulation of eating behavior) [PMID 35165283, PMID 35507650]
   directly positively regulates (+) step 3 (GNAI1 adenylate cyclase inhibitor activity) [PMID 35507650]

3. adenylate cyclase inhibitor activity, enabled by GNAI1 [PMID 8119955]
   occurs in: cytoplasmic side of plasma membrane [PMID 26766442]
   part of: adenylate cyclase-inhibiting G protein-coupled receptor signaling pathway (part of eating behavior) [PMID 23841650]

Gene products: GNAI1, NPY, NPY1R